IFRD1: pathway-derived functional interactions
Reactome functional interaction network. Organism: Homo sapiens.

IFRD1 is acted on by [expression control] MAFF, MAFK, SIX5.